Organism: Albidiferax ferrireducens (strain ATCC BAA-621 / DSM 15236 / T118) (Rhodoferax ferrireducens)

Sub-pathway: AMP from IMP
Step 1 of 2: Adenylosuccinate synthetase, gene purA (Rfer_2296), UniProt Q21W39, EC 6.3.4.4
  IMP + L-aspartate + GTP = N(6)-(1,2-dicarboxyethyl)-AMP + GDP + phosphate + 2 H(+) [RHEA:15753]
  Cofactors: Mg(2+)
  Location: Cytoplasm
  Evidence for the pathway: by sequence model

Pathway: AMP biosynthesis via de novo pathway (purine metabolism) in Albidiferax ferrireducens (strain ATCC BAA-621 / DSM 15236 / T118) (Rhodoferax ferrireducens).
